Curated chemical-gene interactions, Comparative Toxicogenomics Database (part 7 of 37)
Organism: Rattus norvegicus

- Ednra, Efcab12, Efcab5, Efemp2, Efhd1, Efnb1, Ehd4, Ehmt2, Eid1, Eid3, Eif2b1, Eif3a, Eif3e, Eif3f, Eif3m, Eif3l, Eif4a3, Eif4ebp1, Eif4g2, Elac1, Elac2, Elavl1, Elavl3, Elavl4, Elfn2, Elk4, Elmo2, Eln, Elovl6, Elp6, Emb, Emc1, Emc10, Eme2, Emg1, Eml1, Eml2, Emp2, Emp3, Emx1, Enc1, Eno4, Enpep, Enpp2, Enpp3, Enpp4, Enpp7, Enthd1, Entpd2, Entr1, Entrep3, Ep400, Epb41l1, Epb41l3, Epb41l4a, Epc2, Epha4, Ephb1, Ephb2, Ephb6, Ephx1, Epn2, Eppin, Eps8l2, Epyc, Eral1, Eras, Erbb2, Ercc5, Ercc6l, Ercc6l2, Erf, Erfe, Ergic1, Ergic3, Eri3, Erich4, Erich6, Erlin1, Erlin2, Ermard, Erp29, Esam, Esco1, Esf1, Esm1, Espn, Esrp1, Esx1, Esyt1, Esyt3, Etnk2, Ets1, Ets2, Etv5, Eva1a, Evi2a, Evi5l, Exo5, Exoc3l2, Exoc6, Exoc6b, Exosc2, Extl1, Extl3, Eya3, Ezh1, Ezr, Fa2h, Fabp4, Fads6, Fam110a, Fam110c, Fam111a, Fam114a2, Siral2, Fam120c, Fam131c, Timcc, Fam162a, Fam163b, Fam167a, Fam168a, Fam171a1, Fam174c, Fam187b, Fam20b, Fam222b, Fam227a, Fam241b, Fam43a, Fam50b, Fam53b, Fam53c, Fam76b, Sack1h, Fam89b, Fam91a1, Fancg, Fap, Farp1, Farp2, Fas, Fasn, Fastkd5, Fau, Faxdc2, Fbf1, Fblim1, Fbn1 (PMID 25181051)
- Fbxl13, Fbxl15, Fbxl20, Fbxo27, Fbxo3, Fbxo42, Fbxo44, Fbxo47, Fcer1g, Fcmr, Fcsk, Fez2, Fgd3, Fgd4, Fgd5, Fgd6, Fgf12, Fgfr1-ps1, Fgfr2, Fggy, Fgr, Fhip2b, Fignl1, Filip1, Fis1, Fiz1, Fjx1, Fkbp15, Fkbp2, Fkbp3, Fkbp9, Flna, Fmr1, Fn1, Fnbp1l, Fndc3c1, Focad, Fosl2, Foxb1, Foxf1, Foxj3, Foxk1, Foxk2, Foxn3, Foxq1, Foxred1, Foxs1, Frem3, Frmd1, Frmd6, Frmd8, Fry, Fryl, Frzb, Fsd1, Fshb, Fshr, Fsip2, Fstl1, Ftl1l6, Ftsj1, Fubp1, Fuca1, Fuca2, Fundc2, Furin, Fus, Fut4, Fxn, Fxyd5, Fxyd6, Fyb1, Fzd1, Fzd2, Fzd7, G2e3, G6pd, Gabarapl2, Gabbr1, Gabpa, Gabpb1, Gad1, Gal, Galm, Galnt1, Galnt18, Galnt6, Ganc, Gar1, Garnl3, Gars1, Gas1, Gas2l3, Gas6, Gas7, Gatad2a, Gatm, Gba1, Gbp2, Gbp4, Gbp5, Gbx2, Gcc2, Gcgr, Gckr, Gcn1, Myzap, Gda, Gdap1, Gdf5, Gdpd3, Gdpd4, Gdpd5, Gem, Gfap, Gfod2, Gfpt2, Ggct, Ggcx, Ggh, Ggt1, Ggta1, Ghr, Gipc3, Git1, Gjb2, Gjc1, Gk, Glb1, Glcci1, Glce, Glg1, Gli2, Glipr1l2, Glipr2, Glod5, Glp2r, Glrx5, Glyr1, Gm2a, Gmeb2, Gml, Gmnn, Gmppa, Gmppb, Gna12, Gna14, Gnb1l, Gnb5, Gng10 (PMID 25181051)
- Gng13, Gnpat, Gnptg, Gns, Golim4, Golm2, Gosr2, Gpat3, Gpatch4, Gpbar1, Gpbp1, Gpc1, Gpc4, Gpc6, Gpcpd1, Gpd1, Gpd2, Gpkow, Gpm6a, Gpn1, Gpnmb, Gpr108, Gpr137, Gpr176, Gpr19, Gpr20, Gpr21, Gpr55, Gpr63, Gpr75, Gpr87, Gprasp2, Gprc5a, Gprc5b, Gprc5c, Gpsm1, Gpx2, Gpx6, Gramd2b, Grb14, Grb7, Grem2, Grhl3, Grhpr, Grik1, Grip2, Grm4, Gsg1l, Gsn, Gspt1, Gsr, Gsta2, Gsta3, Gstm1, Gsta4, Gstm2, Gsta5, Gstcd, Gstm3, Gstm5, Gstm5l, Gstp1, Gstt3, Gtf2h3, Gtf2i, Gtf3c5, Gtpbp1, Gtpbp6, Guca1b, Guca2a, Gucd1, Gucy1a1, Gucy1b1, Gys1, Gzf1, Gzmm, H19, H1f10, H1f4, H1f6, H2ac1, H2ac20, H2az1, H2az2, H2bc1, H2bc27, RT1-T18, Hacd1, Hadh, Hadha, Hapln3, Has1, Haus3, Haus8, Hbb-b1, Hbs1l, Hcfc1, Hcfc2, Hck, Hcst, Hdac7, Hdgf, Hdlbp, Heatr5a, Heca, Hectd4, Helq, Helz2, Heph, Herpud2, Hes7, Hexb, Hey2, Hfe, Hfm1, Hgfac, Hhatl, Hhipl1, Hic1, Hic2, Hid1, Hif1a, Higd2a, Hikeshi, Hinfp, Hip1, Hip1r, Hipk1, Hipk4, Hjv, Hk1, Hk2, Hk3, HLA-C, RT1-DMa, Hlx, Hmg20a, Hmg20b, Hmga1, Hmgb1, Hmgcll1, HMGN2P24, Hmgn3, Hmgn5, Hmgxb3, Hmx1, Hnrnpa2b1, Hnrnpa3, Hnrnpdl, Hnrnpf, Hnrnph1, Hnrnph2 (PMID 25181051)
- Hnrnpm, Hnrnpr, Hnrnpu, Hook1, Hopx, Hormad1, Hormad2, Hoxa3, Hoxb6, Hoxc6, Hpn, Hprt1, Hps1, Hps5, Hpx, Hrc, Hrk, Hs1bp3, Hs3st3a1, Hs3st6, Hs6st1, Hsd11b1, Hsd17b13, Hsd3b2, Hsf5, HSFX2, Hspa4, Hspb1, Hspb2, Hspb3, Hspb7, Hspb8, Hspd1, Hspe1, Hspg2, Htra2, Hus1, Hus1b, Hyal2, Hyal6, Hyi, Iba57, Ibtk, Icam1, Icoslg, Id2, Id4, Idh1, Idh2, Idnk, Ids, Iffo1, Ifi30, Ifi44l, Ifit2, Ifitm1, Ifitm3, IFNA16, Ifrd1, Ift122, Ift70b, Igf1, Igf1r, Igf2, Igf2bp2, Igf2r, Igfbp2, Igflr1, Igll1, Igsf11, Igsf3, Igsf9, Ikbip, Il12b, Il13ra1, Il13ra2, Il15ra, Il16, Il17f, Il17rd, Il1a, Il1rn, Il23r, Il24, Il2rg, Il33, Il3ra, Il4r, Il6, Il6st, Ilk, Hacl2, Impdh1, Inca1, Inf2, Ing1, Inha, Inhbb, Inka1, Inpp5a, Insm2, Ints11, Ints7, Intu, Ipo13, Ipo5, Iqcb1, Iqsec2, Irag1, Irak3, Ireb2, Irf5, Irf6, Irgc, Irs1, Islr, Isoc2b, Isyna1, Itfg1, Itga7, Itga8, Itgb1, Itgb4, Itih1, Itih3, Itpk1, Itpka, Itpr1, Itpr3, Itprid2, Itsn1, Iws1, Jade1, Jag2, Jak3, Jakmip1, Jam2, Jam3, Jazf1, Jcad, Jkamp, Jmjd6, Josd2, Jph1, Jpt1, Jund, Kalrn, Kank2, Kat5, Kat6b (PMID 25181051)
- Katnb1, Katnip, Kazn, Kbtbd4, Kcna7, Kcnab1, Kcnb1, Kcne3, Kcnh6, Kcnk12, Kcnk13, Kcnk3, Kcnk7, Kcp, Kctd15, Kctd3, Kctd4, Kdm4b, Kdm8, Kdr, Keap1, Kgd4, Khnyn, Khsrp, Kiaa0232, 9330159F19Rikl, KIAA1217, Kidins220, Kif11, Kif13a, Kif1b, Kif1c, Kif26b, Kif2a, Kif3b, Kifc1, Kifc2, Kifc3, Kitlg, Klc2, Klf11, Klf13, Klf2, Klf3, Klhdc1, Klhdc3, Klhl11, Klhl12, Klhl13, Klhl2, Klhl21, Klhl22, Klhl26, Klhl31, Klhl9, Klk1, Klk1c3, Klk1c4, Klk9, Klra17, Kmt2c, Kmt2d, Kmt2e, Kmt5b, Kng1, Kpna6, Kras, Krr1, Krt23, Krtap10-8, Krtap1-1, KRTAP19-1, L2hgdh, Lag3, Lama2, Lamc1, Lancl3, Laptm4a, Laptm5, Large1, Larp1, Larp6, Larp7, Lasp1, Lats2, Layn, Lbh, LCE1C, Lck, Lcn12, Lcn2, Lct, Ldaf1, Ldb1, Ldb3, Ldhb, Ldlrap1, Lef1, Lefty1, Lemd3, Leng1, Lgals1, Lgals7, LGALS9B, Lgi2, Lgi3, Lhfpl2, Lhfpl6, Lhpp, Lhx6, Lhx9, Lima1, Limk2, Lin7c, Lin9, Neurl3, Lipa, Liph, Lipogenin, Lipt2, Litaf, Lix1, Lix1l, Llgl1, Lman2l, Lmbr1l, Lmnb2, Lmo4, Lmod1, Lmtk2, Lnpk, Lnx2, Lonrf1, Loxl1, Loxl4, Lpar2, Lpcat1, Lpgat1, Lpin1, Lrat, Lrfn2, Lrif1, Lrig2, Lrp1, Lrp11, Lrp2, Lrp6, Lrrc1, Lrrc17, Lrrc23 (PMID 25181051)
- Lrrc28, Lrrc51, Lrrc56, Lrrc58, Lrrc71, Lrrc8a, Lrrc8b, Lrrc8e, Lsm4, Lsm6, Lsp1, Lsr, Ltb, Ltbp3, Ltbr, Ltc4s, Luc7l2, Ly6e, Ly6h, Ly75, Lypd2, Lypd3, Lyrm2, Lyrm9, Lzts2, M6pr, Mab21l3, Macir, Macrod1, Madcam1, Madd, Magea4, Mageb3, MAGEB7-PS, Maged2, Magee1, Man1a1, Man1b1, Man2a1, Man2b2, Manba, Maoa, Map1a, Map1b, Map1lc3a, Map1lc3b, Map1s, Map2, Map2k3, Map2k4, Map2k6, Map3k10, Map3k11, Map3k14, Map3k3, Map4, Map4k2, Map6, Map7, Map7d2, Mapk1, Mapk15, Mapk8, Mapk8ip1, Mapk8ip2, Mapk8ip3, Mapkapk2, Mapre1, Mapre2, Mapt, Marchf2, Marchf6, Marchf8, Mars2, Marveld2, Masp1, Masp2, Mast2, Mast3, Mast4, Matcap2, Matr3, Mau2, Mavs, Max, Maz, Mb21d2, Mbd6, Mbnl1, Mboat4, Mbp, Mcat, Mccc2, Mcf2l, Mcm2, Mcm4, Mcm7, Mcm8, Mcph1, Mcpt1, Mcpt8, Mcur1, Mdc1, Mdfic, Mdk, Mdm2, Mdm4, Mdn1, Me1, Meaf6, Meak7, Mecr, Med11, Med12, Med13l, Med22, Megf9, Mei1, Meikin, Meis1, Mep1b, Metap2, Metrnl, Mettl21a, Mex3c, Mex3d, Mfap3, Mfhas1, Mfng, Mfsd6, Mgarp, Mgat5, Mgp, Mgst3l1, Mical2, Mical3, Micall1, Mill2, Micu2, Micu3, Mideas, Midn, Mif4gd, Mindy1, Mink1, Mis18bp1, Misp, Mitf, Mknk1, Mknk2 (PMID 25181051)
- Mkrn2, Mks1, Mllt3, Mmadhc, Mmd, Mmd2, Mmgt1, Mmgt2, Mmp11, Mmp12, Mmp13, Mmp14, Mmp15, Mmp17, Mmp2, MMP23B, Mmp3, Mmp7, Mmp9, Mms22l, Mmut, Mnda, Mnt, Mob4, Mocos, Morf4l2, Mospd1, Mospd3, Mpdz, Mpeg1, Mphosph6, Mpig6b, Mpnd, Mpp3, Mpp4, Mppe1, Mpz, Mpzl1, Mpzl2, Mpzl3, Mrap, Mreg, Mrgprx2l, Mrm1, Mroh7, Mrpl10, Mrpl17, Mrpl23, Mrpl30, Mrpl35, Mrpl40, Mrpl43, Mrpl55, Mrps10, Mrps12, Mrps17, Mrps21, Mrps27, Mrps28, Mrps30, Mrps33, Msantd1, Msl2, Msl3, Msln, Msn, MT1E, Mt3, Mta1, Mta2, Mtarc1, Mtarc2, Mtch1, Mtch2, Mtcl2, Mtdh, Mterf3, Mthfd2, Mthfs, Mtmr10, Mtmr2, Mtmr3, Mtrr, Mtss2, Mtus1, Mul1, Musk, Mutyh, Mxd1, Mxi1, Mxra8, Mycn, Myct1, Myl12a, Myl9, Mylip, Mylk, Myo18b, Myo1c, Myo1d, Myo1e, Myo5a, Myo6, Myo9a, Myo9b, Myoc, Myoz1, Myrf, Myrfl, Myrip, Mzf1, N4bp3, Hemk2, Naa16, Naa38, Naa60, Nacad, Naf1, Naglu, Nanos3, Nap1l3, Nars1, Nasp, Nat1, Nat8f5, Natd1, Nav2, Nbea, Ncapd2, Ncdn, Nceh1, Ncf1, Nck2, Ncoa1, NCOR1P1, Ncor2, mt-Nd1, mt-Nd5, Ndn, Ndp, Ndrg3, Ndrg4, Ndufa13, Ndufab1, Ndufaf3, Ndufaf4, Ndufaf7, Ndufb5, Necap1, Nedd4 (PMID 25181051)
- Nefm, Neil2, Nek1, Nek4, Nek6, Nek7, Nell1, Nenf, Nes, Nexn, Nf2, Nfat5, Nfatc3, Nfia, Nfib, Nfic, Nfix, Nfkbia, Nfkbid, Nfkbie, Nfrkb, Nfyb, Ngly1, Niban1, Niban2, Niban3, Nicol1, Nid2, Nif3l1, Nin, Ninj2, Nipa1, Nipal1, Nipsnap2, Nkain1, Nkiras1, Nkx3-1, Nlrc5, Nlrp14, Nlrx1, Nmb, Nme3, Nme4, Nmrk1, Nmt1, Nnt, Noc2l, Nod1, Nog, Nol11, Nol12, Nol4, Nolc1, Nop2, Nopchap1, Nos1ap, Nos3, Notch1, Notch4, Npas2, Npb, Npdc1, Nphp1, Nphp4, Npl, Npr2, Nprl3, Npsr1, Nptn, Npy, Nqo2, Nr0b1, Nr0b2, Nr2c2, Nr2f6, Nr4a1, Nr4a2, Nr5a1, Nr5a2, Nras, Nrbp1, Nrbp2, Nrcam, Nrg4, Nrm, Nrp1, Nrxn3, Nsa2, Nsd1, Nsd2, Nsmf, Nsun7, Nt5dc2, Ntf3, Ntrk2, Nub1, Nubp2, Nudcd2, Nudt14, Nudt17, Nudt7, Numa1, Numb, Numbl, Nup107, Nup205, Nup35, Nup54, Nup58, Nup62cl, Nup98, Nupr1, Nus1, Nutf2, Nxf2, Nxnl2, Nxpe2, Nxpe3, Nxph3, Nyap1, Nyx, Oaf, Oas1a, Oas1h, Oas1k, Oas3, Oasl, Oasl2, Oat, Oaz2, Ocel1, Ocln, Ocstamp, Odad4, Odc1, Odf2l, Ogdh, Ogg1, Ogn, Ogt, Ola1, Olfm1, Olfml1, Olfml3, Ooep, Opn3, OR11G7, Or12d13, OR1F1, Or1j13 (PMID 25181051)
- Or2ak6, Or2y1, OR3A1B, Or4c11, Or52n2f, Or5be3, Or6c202, Or7e174, Or7g30, Or8s10, Ormdl3, Os9, Osbp, Osbpl6, Osbpl7, Osbpl9, Osgep, Osgepl1, Osmr, Osr2, Ostm1, Otub2, Otud3, Otud7b, Oxct1, P2rx3, P2rx4, P2ry2, P2ry4, P3h3, P3h4, P4ha1, Pabir2, Pacc1, Pacsin3, Padi2, Pafah1b1, Pafah1b3, Paip1, Pak2, Pak4, Pald1, Pam, Pan3, Papola, Papss1, Paqr8, Pard3, Pard6a, Parm1, Parn, Parp1, Pars2, Patj, Patz1, Pawr, Pax3, Pax6, Paxbp1, Pbld1, Pbp2, Pbrm1, Pbx1, Pbx4, Pcbd1, Pcbp3, Pccb, Pcdh17, Pcdhb9, Pcdhga12, Pcdhga7, Pcdhga9, Pcdhgb7, Pcdhgc5, Pcgf2, Pcmtd1, Pcolce, Pcsk1n, Pcsk4, Pcsk6, Pcyox1l, Pdcd6ip, Pdcd7, Pde12, Pde4b, Pdgfra, Pdha2, Pdhx, Pdia5, Pdk2, Pdk3, Pdlim2, Pdlim7, Pdp1, Pdpn, Pds5a, Pdxdc1, Pdzd2, Peak1, Peli3, Perp, Pex13, Pex2, Pex7, Pf4, Pfas, Pfkfb1, Pfkfb2, Pfkm, Pfn2, Pfn3, Pgc, Cpq, Pglyrp3, Pglyrp4, Pgm2l1, Pgm3, Pgrmc1, Phc1, Phex, Phf11b, Phf14, Phf20l1, Phf24, Phgdh, Phkb, Phlda1, Phlda2, Phlda3, Phldb1, Phldb3, Phtf2, Phyhip, Pi15, Pi16, Pianp, Picalm, Pick1, Pierce1, Piezo2, Piga, Pigg, Pigh, Pigu, Pigv, Pigx, Pigy, Pik3ca, Pik3cb, Pikfyve (PMID 25181051)
- Pim1, Pin1, Pinx1, Pip4p2, Pip5k1a, Pip5k1c, Pipox, Pitpnm2, Pitrm1, Pitx2, Piwil2, Pja1, Pja2, Pkd1, Pkd2l1, Pkmyt1, Pkp1, Pkp2, Pla2g2a, Pla2g2d, Plag1, Plagl1, Plat, Plaur, Plbd1, Plcb3, Plcg1, Plch1, Plcxd1, Pld2, Plec, Plek2, Plekha1, Plekha2, Plekha7, Plekha8, Plekhf2, Plekhg2, Plekhh1, Plg, Plgrkt, Plk1, Plk5, Pllp, Pln, Plp1, Plpp1, Plscr1, Plscr2, Plscr4, Plxnb3, Plxnc1, Pm20d2, Pmaip1, Pmepa1, Pml, Pmm2, Pmp22, Pmvk, Pnkd, Pnma8b, Pnp, Pnpla6, Pnpla7, Pnrc1, Podxl, Pogz, Pola1, Polb, Pold2, Poldip3, Polh, Polm, Polr1e, Polr1f, Polr2e, Polr2f, Polr2m, Polr3a, Polr3d, Polr3f, Polr3g, Pomk, Pop7, Popdc2, Pot1, Pou2f1, Ppfia1, Ppib, Ppic, Ppif, Ppm1l, Ppp1cb, Ppp1r11, Ppp1r12c, Ppp1r14c, Ppp1r15b, Ppp1r18, Ppp1r1b, Ppp1r21, Ppp1r26, Ppp1r35, Ppp1r3d, Ppp1r3g, Ppp1r9a, Ppp1r9b, Ppp2r1a, Ppp2r5c, Ppp2r5e, Ppp3r1, Ppp4r1, Ppp5c, Ppp6r1, Ppt1, Praf2, Pram1, Pramef27, Prcp, Prdm1, Prdm12, Prdx2, Prdx3, Prdx5, Prelid2, Prelid3a, Prelp, Prex1, Prim2, Prkaca, Prkar1b, Prkar2b, Prkcb, Prkd2, Prkd3, Prnp, Prodh1, Pros1, Prpf18, Prph, Prpsap1, Prr14, Prr16, Prr5l, Prr7, Prrc2b, Prrc2c, Prss35, Prss38, Prss41, Prss53 (PMID 25181051)
- Prss8, Prtn3, Psapl1, Psat1, Psd, Psd4, Psen1, Psenen, Psmb4, Psme4, Pstpip2, Ptbp1, Ptcd1, Ptdss1, Ptf1a, Ptgds, Ptgr1, Ptgr2, Ptgr3, Ptgs2, Pth1r, Ptk2b, Ptk7, Ptms, Ptov1, Ptpa, Ptpn5, Ptpn6, Ptpra, Ptpre, Ptprf, Ptprj, Ptprn2, Ptprs, Ptpru, Ptprv, Ptx3, Pum1, Purb, Pus1, Pus10, Pwp2, Pwwp2a, Pxdn, Pxk, Pxmp2, Pxmp4, Pxn, Pygm, Pyroxd2, Qdpr, Qki, Qng1, Qpctl, Qrich1, Qrsl1, Qser1, Rab11a, Rab11b, Rab11fip2, Rab11fip4, Rab11fip5, Rab13, Rab1b, Rab23, Rab28, Rab2b, Rab30, Rab33b, Rab34, Rab39a, Rab3d, Rab3gap1, Rab5a, Rab5c, Rab6a, Rabif, Ralbp1, Raly, Ramac, Ramp1, Ranbp1, Rap1a, Rap1gap, Rap1gap2, Rap2c, Rapgef1, Rapgef3, Rapgef6, Rasa3, Rasal1, Rasd1, Rasgef1c, Rasip1, Rasl10a, Rasl12, Rassf1, Rassf2, Rassf3, Rassf4, Rbak, Rbbp4, Rbbp5, Rbl2, Rbm24, Rbm33, Rbm41, Rbm47, Rbm5, Rbmx, Rbp1, Rbp7, Rc3h2, Rcan3, Rcl1, Rcn1, Rd3l, Rdh11, Rdm1, Rdx, Reep2, Reep4, Reep6, Rela, Rell2, Reln, Rep15, Reps1, Rere, Rerg, Retn, Retreg1, Retreg3, Rexo1, Rfc1, Slc19a1, Rfc3, Rffl, Rfk, Rfwd3, Rfx7, Rfx8, Rgcc, RGD1565323, Rgma, Rgs17, Rgs2, Rgs3, Rgs9, Rhbdd2, Rhbdl3 (PMID 25181051)
- Rhobtb1, Rhobtb3, Rhof, Rhoq, Rhoxf10, RHOX11-PS2, Rhoxf13, Rhoxf8, Rhpn2, Ric1, Rictor, Rig1, Rilpl1, Rilpl2, Rimbp2, Rimoc1, Rims2, Riok3, Ripk1, Ripk3, Ripor2, Rlim, Rmdn2, Rpph1, Rnase1, Rnaseh2a, Rnaseh2b, Rnasek, Rnaset2, Rnf103, Rnf113a1, Rnf123, Rnf125, Rnf13, Rnf144b, Rnf149, Rnf166, Rnf167, Rnf168, Rnf181, Rnf2, Rnf208, Rnf213, Rnf216, Rnf217, Rnf222, Rnf32, Rnf34, Rnft1, Rnpep, Rnpepl1, Ro60, Robo2, Rock2, Romo1, Ror2, Rora, Ros1, Rpe, Rpgr, Rph3al, Rpia, Rpl10a, Rpl10l, Rpl14, Rpl15, Rpl17-ps16, Rpl23a, Rpl28, Rpl29-ps23, Rpl36al1, Rpl36al-ps1, Rpl37a, Rpl39, Rpl3l, Rpp25, Rprd1a, Rprml, Rps15a, RPS15P2, Rps16, Rps17l3, Rps19bp1, Rps23, RPS26P15, Rps28, Rps6, Rps6ka3, Rps9l1, Rptor, Rreb1, Rrm1, Rrn3, Rrp1, Rrp12, Rrs1, Rsl24d1, Rsu1, RT1-CE6, Rtel1, Rtkn, Rtn4, Rtn4r, Rtp3, Rubcn, Rubcnl, Rufy1, Rundc1, Rusf1, Rwdd2b, Rwdd4, Rxra, Rybp, S100a1, S100a11, S100a4, S100a6, S100b, S1pr1, S1pr2, Saa4, Safb2, Samtor, Sap18, Sapcd2, Sardh, Sars1, Sart3, Sat2, Satb1, Saxo4, Saysd1, Sbk1, Sbsn, Scaf4, Scamp2, Scap, Scaper, Scara3, Scara5, Scd, Scin, Scly, Scmh1, Scn1a, Scn3b, Scn4b, Sco1, Scpep1, Scrib (PMID 25181051)
- Scx, Scyl3, Sdc2, Sde2, Sdhaf1, Sdhaf3, Sdk2, Sdsl, Sec14l1, Sec16a, Sec24b, Sec61a1, Sec61a2, Selenbp1, Selp, Sema3c, Sema3d, Sema4g, Sema5a, Sema5b, Sema6c, Sema6d, Sema7a, Senp3, Senp7, Sephs1, Septin7, Septin8, Septin9, Serinc5, Serp1, Serpinb1a, Serpinb6a, Serpinb6el1, Serpinb8, Sertad4, Sesn2, Sesn3, Set, Setd1b, Setdb1, Sez6, Sez6l2, Sf3b1, Sfxn3, Sgca, Sgcb, Sgcg, Sgf29, Sgsm1, Sgsm2, Sgtb, Sh2b2, Sh2d4a, Sh3bp2, Sh3bp5, Sh3bp5l, Sh3gl1, Sh3kbp1, Sh3tc1, Shc1, Shc4, Shcbp1, She, Shfl, Shisa8, Shisal2b, Shld1, Shld2, Shoc2, Shpk, Shprh, Shroom2, Shroom3, Shtn1, Siae, Sidt2, Siglec1, Sik1, Sik3, Sinhcaf, Sipa1l3, Sirpa, Siva1, Six6, Skap2, Ski, Skil, Slamf7, Slbp, Slc12a6, Slc12a7, Slc12a9, Slc15a1, Slc15a3, Slc15a4, Slc16a13, Slc1a1, Slc1a3, Slc20a2, Slc22a15, Slc22a17, Slc22a23, Slc22a4, Slc24a3, Slc24a5, Slc25a10, Slc25a12, Slc25a16, Slc25a18, Slc25a23, Slc25a24, Slc25a30, Slc25a36, Slc25a37, Slc25a42, Slc25a44, Slc25a5-ps11, Slc26a9, Slc27a1, Slc29a3, Slc2a12, Slc2a4, Slc2a8, Slc30a4, Slc30a7, Slc30a8, Slc31a2, Slc34a2, Slc35a2, Slc35a4, Slc35b1, Slc35b3, Slc35c2, Slc35d1, Slc35e1, Slc35e3, Slc39a1, Slc39a14, Slc39a4, Slc39a6, Slc40a1, Slc41a1, Slc43a2, Slc44a4, Slc4a10, Slc4a2, Slc4a3, Slc51b, Slc52a2 (PMID 25181051)
- Slc52a3, Slc66a3, Slc6a18, Slc6a4, Slc7a1, Slc7a11, Slc7a12, Slc7a14, Slc8a1, Slc8b1, Slco2a1, Slco3a1, Slf2, SLFN12L, Slfn9, Slfn5, Slit2, Sltm, Smad2, Smad7, Smap2, Smarca2, Smarca4, Smarcc2, Smarce1, Smarce1-ps10, Smco4, Smg1, Smg5, Smg6, Smg9, Smim1, Smim20, Smim22, Smoc1, Smoc2, Smox, Smpd1, Smtn, Smtnl1, Smurf2, Smyd3, Smyd4, Smyd5, Snapin, Snhg11, Snrk, Snrnp70, Snrpa, Snrpb, Snrpd2, Snta1, Sntb1, Snw1, Snx17, Snx22, Snx29, Snx32, Sobp, Socs1, Socs7, Sod3, Sorbs2, Sorcs2, Sos1, Sox4, Sp2, Spaca5, Spaca6, Spag6, Spag9, Sparc, Spart, Spast, Spata17, Spata21, Spata22, Spata2L, Spats2l, Sphkap, Spib, Spmip10, Spmip7, Spocd1, Spock2, Spopl, Spp1, Sppl3, Spred3, Spring1, Spry1, Spry4, Spryd3, Spsb1, Spsb4, Sptan1, Sptbn1, Spty2d1, Sqor, Sqstm1, Srf, Srm, Srp54a, Srpra, Srpx, Srpx2, Srsf3, Srsf6, Srxn1, Ssbp3, Ssh2, Ssh3, Sspn, Sspo, Sstr3, Ssx1, St3gal3, St3gal5, St6gal1, St6galnac6, St7, St7l, Stag1, Stag2, Stam, Star, Stard5, Stat1, Stat5b, Stat6, Stau2, Stc1, Steap2, Steap4, Stimate, Stip1, Stk26, Stk3, Stk38l, Stk39, Stk4, Stkld1, Stn1, Ston2, Stra6, Stub1, Stx11, Stx16, Stx1b, Stx3 (PMID 25181051)
- Stx6, Stx8, Stxbp1, Stxbp5, Stxbp6, Sufu, Sulf2, Sult1c2, Sumo2, Suv39h1, Svip, Svop, Swi5, Syce3, Sycp3, Syde1, Syde2, Syne1, Syne2, Syne3, Syngr1, Synj2, Synm, Synpo2, Syt11, Syt5, Sytl5, Taar7d, Tab1, Tacc1, Taco1, Taf10, Taf15, Taf1b, Taf1d, Taf5l1, Taf8, Tagln, Tal1, Taldo1, Tanc2, Tank, Tap2, Tapt1, Tarbp2, Tas2r109, Tas2r126, Tax1bp1, Tax1bp3, Tbata, Tbc1d1, Tbc1d10c, Tbc1d13, Tbc1d14, Tbc1d2b, Tbc1d30, Tbc1d31, Tbc1d5, Tbc1d9, Tbcc, Tbccd1, Tbcd, Tbcel, Tbk1, Tbl1x, Tbpl1, Tbrg4, Tbx18, Tbx19, Tbx2, Tbx21, Tc2n, Tcea1, Tceal1, Tceal8, Tceal9, Tcf12, Tcf19, Tcf3, Tcfl5, Tchp, Tcp11l1, Tcta, Tdh, Tdrd12, Tdrd9, Tecr, Tectb, Teddm1a, Tef, Tefm, Ten1, Tepsin, Terc, Terf2ip, Tesk1, Tet1, Tet2, Tex12, TEX19, Tex2, Tex264, Tex9, Tfap2b, Tfcp2l1, Tfdp2, Tfg, Tfpi2, Tfr2, Tgfa, Tgfb2, Tgfb3, Tgfbr2, Tgfbrap1, Tgm1, Tgs1, Thap3, Thbd, Thbs4, Themis2, Thoc6, Thra, Thtpa, Tiam1, Ticam2, Tie1, Tigar, Timeless, Timm17b, Timm21, Timm23, Timm44, Timp1, Tinagl1, Tinf2, Tiprl, Tirap, Tjp1, Tjp3, Tktl2, Tln1, Tlr13, Tlr5, Tm4sf20, Tm6sf2, Tm9sf2, Tma7, Tmcc2, Tmcc3, Tmco1 (PMID 25181051)
- Tmem107, Tmem116, Tmem117, Tmem120a, Tmem123, Tmem131, Tmem131l, Tmem132a, Tmem135, Tmem139, Tmem143, Tmem161a, Tmem164, Tmem176b, Tmem178a, Tmem184a, Tmem184b, Tmem186, Tmem190, Tmem203, Tmem208, Tmem213, Tmem223, Tmem229a, Tmem231, Slc35d4, Tmem252, Tmem254, Tmem258b, Tmem258l1, Tmem259, Tmem260, Tmem263, Tmem268, Tmem30c, Tmem42, Tmem43, Tmem47, Tmem50b, Tmem59, Tmem59l, Tmem63b, Tmem86b, Tmem97, Tmie, Tmsb15b2, Tmt1a, Tmx4, Tnfaip8, Tnfrsf11b, Tnfrsf19, Tnfrsf21, Tnfrsf25, Tnfrsf9, Tnfsf15, Tnfsf4, Tnik, Tnip3, Tnk2, Tnks, Tnnt2, Tnnt3, Tnp2, Tnpo2, Tnrc18, Tns1, Tns3, Tns4, Tnxb, Tollip, Tomm34, Tomm40l, Top3a, Top6bl, Tor1b, Tox, Tp53, Tp53inp2, Tp63, Tpcn2, Tpd52l1, Tpgs1, Tpi1, Tpm2, Tpm3, Tpr, Tra2b, Tradd, Traf1, Traf2, Traf4, Trak1, Tram1, Tram1l1, Trap1a, Trappc1, Trappc10, Trappc2l, Trappc6a, Trappc9, Trex2, Trib2, Trim14, Trim16, Trim2, Trim21, Trim23, Trim28, Trim3, Trim32, Trim35, Trim39, Trim44, Trim54, Trim6, Trim8, Triqk, Trmo, Trmt1l, Trmt44, Trmu, Trpc1, Trpc4ap, Trpm3, Trrap, Tsbp1, Tsc2, Tsc22d3, Tsg101, Tsga13, Tslp, Tspan12, Tspan17, Tspan18, Tspan2, Tspan7, Tspo, Tst, Tsx, Ttc13, Ttc14, Ttc3, Ttc39a, Ttc7b, Ttc9, Ttc9b, Tti1, Ttll13, Ttn, Ttyh2 (PMID 25181051)
- Tuba1b, Tuba8, Tubb4a, Tubg2, Tuft1, Tulp4, Tut7, Txlng, Txn1, Txndc11, Txnrd1, Tyrp1, U2af2, Uap1, Uba1, Uba7, Ubac1, Ubald1, Ubap1, Ubd, Ube2d2b, Ube2e2, Ube2e3, Ube2l6, Ube2m, Ube2n, Ube2o, Ube2ql1, Ube2t, Ube2v1, Ube2v2, Ube4b, Ubiad1, Ubl3, Ubn2, Ubtd1, Ubtf, Uck1, Uckl1, Uggt1, Uggt2, UGT1A6, Uhmk1, Ulk3, Unc119b, Unc13b, Unc13d, Unc5b, Unc80, Unc93b1, Upf2, Uqcc6, Uqcr11, Uqcrq, Urb2, Urm1, Urod, Use1, Usp2, Usp22, Usp25, Usp26, Usp28, Usp32, Usp34, Usp40, Usp42, Usp48, Usp53, Usp6nl, Usp9x, Utf1, Utp15, Utrn, Uvrag, Uvssa, Uxs1, Uxt, Vac14, Vamp1, Vamp4, Vamp8, Vapb, Vasp, Vat1, Vav3, Vcam1, Vcl, Vegfb, Vgf, Vgll3, Vill, Vim, Vipr1, Vma21, Vom1r112, VMN1R85, Vnn1, Vof16, Vopp1, Vpreb1a, Vps13d, Vps25, Vps26c, Vps35, Vps72, Vps8, Vrk3, Vsig1, Vsig10, Vwa3b, Vwa5a, Vwa5b1, Vwa7, Vwa8, Vwf, Wars1, Washc5, Wbp1, Wdfy2, Wdfy3, Wdr1, Wdr25, Wdr27, Wdr44, Wdr45, Wdr6, Wdr62, Wdr72, Wdr82, Wdr87, Wdr88, Wdr89, Wdr91, Wdtc1, Wee1, Wfdc1, Wfdc10a, Wfdc18, Wfdc2, Wfdc6a, Wipi2, Wiz, Wls, Wnk1, Wnk3, Wnt10b, Wnt11, Wnt6, Wnt9a (PMID 25181051)
- Wrap73, Wwc2, Wwox, Xab2, Xiap, Xkr8, Xlr3a, Xpc, Xpnpep1, Xpnpep2, Xpo5, Xpo6, Xpr1, Xrcc4, Xrn1, Xrra1, Xxylt1, Yae1, Yaf2, Yars1, Yeats2, Yeats4, Yif1b, Yipf3, Yipf5, Yjefn3, Yod1, Ypel2, Ypel4, Ythdf3, Ywhab, Ywhaq, Zbed4, Zbtb11, Zbtb18, Zbtb24, Zbtb25, Zbtb37, Zbtb39, Zbtb4, Zbtb47, Zbtb7a, Zbtb9, Zc3h11a, Zc3h12d, Zc3h13, Zc3h18, Zc3h7b, Zc3hav1, Zc4h2, Zcchc10, Zcchc3, Zcchc4, Zcrb1, Zdbf2, Zdhhc13, Zdhhc18, Zdhhc23, Zdhhc3, Zdhhc4, Zdhhc7, Zdhhc9, Zer1, Zfand3, Zfhx3, Zfp136, Zfp146, Zfp275, Zfp36l1, Zfp36l2, Zfp39, Zfp57, Zfp717, Zfta, Zfyve19, Zik1, Zmat3, Zmiz1, Zmiz2, Zmpste24, Zmym2, Zmym3, Zmym4, Zmynd10, Zmynd11, Zfp169, ZNF202, Zfp266, Zfp280b, ZNF319, ZNF346, Zfp365, Zfp394, ZNF395, ZNF407, ZNF436, ZNF445, ZNF451, Znf48, Zfp496, Zfp512, Zfp512b, Zfp513, Zfp518a, Zfp521, Zfp532, ZNF565, Zfp575, Zfp580, ZNF583, Zfp598, Zfp618, Zfp641, Zfp644, Zfp655, Zfp692, Zfp704, Zfp746, Zfp764l1, Zfp775, ZNF784, ZNF800, ZNF853, Zpbp2, Zrsr2, Zscan18, Zscan2, Zscan30, ZSCAN4, Zswim3, Zswim5, Zzef1 (PMID 25181051)
- A1cf, Aacs, Abca9, Abcb11, Abcg5, Abcg8, Acacb, Acad11, Acadsb, Acly, Acot8, Acsm2, Acss2, Acss3, Actn2, Adam9, Aff1, Ago1, Ahsp, Akr1d1, Aldh1b1, Aldh8a1, Alg10, Ankfy1, Ankle2, Ankrd52, Ankrd55, Anxa2, Apaf1, Arhgap5, Arhgef12, Arid2, Arl5b, Art3, Asf1b, Ash1l, Asns, Atm, Atp11c, Atp1a2, Atp1b1, Atp2b2, Atp5mc1, Atxn7, Aurka, Aurkb, Bach1, Bex2, Bhlhe40, Bicc1, Brpf3, Btg2, Bub1b, C1h11orf24, C1qb, Cacng1, Calcrl, Cap2, Capn6, Ca3, Card6, Casp12, Casq1, Casq2, Cav3, Ccdc141, Cchcr1, Ccl21, Ccna2, Ccne1, Ccnf, Noct, Cdc25b, Cdc6, Cdca2, Cdca3, Cdca8, Cdk1, Cdt1, Cenpt, Cgn, Cgnl1, Chaf1a, Chaf1b, Chrna1, Chtf18, Clec4g, Cox6a2, Cpd, Cpne3, Creb3l2, Creld2, Crim1, Csrp3, Cyp17a1, Cyp1a1, Cyp2a3, Cyp3a62, Cyp51, Cyyr1, Ddx17, Ddx6, Dennd11, Dennd4c, Des, Dhcr24, Diaph1, Dido1, Dlc1, Dnaaf9, Dpy19l3, Dsc2, Dscc1, Dsg2, Dusp6, E2f1, Edem1, Edem3, Eef1a2, Egfr, Egln3, Eif4a2, Eme1, Eno3, Epas1, Epm2aip1, Erbb3, Erc1, Ern1, Ero1b, Esco2, Espl1, Esrrg, Esyt2, Ethe1, Evi5, Exosc5, Ezh2, F11, F5, Fads1, Retreg1, Fam149a, Tasor, Pimreg, Lratd2, Fancd2, Farsb, Fbxl17, Fcho2 (PMID 32145629)
- Fdps, Fhl1, Fktn, Flnc, Fndc3b, Frk, Frmd4b, Fxyd1, Fyb2, Gale, Gbp7, Gck, Gdf11, Gfra1, Gigyf2, Gins1, Glb1l2, Gldc, Gprin3, Gtf3c4, Gucy2c, H2ax, Hat1, Hdc, Hipk2, Hipk3, Hist3h2ba, Hlcs, Hmgn2-ps4, Hs3st3b1, Iars2, Idi1, Ifit3, Ihh, Ikzf1, Il1r1, Iqgap2, Irf7, Isg15, Itch, Itgav, Itgb1bp2, Itm2a, Kat6a, Kdm7a, Kif13b, Kif22, Klf12, Klf9, Klhl24, Klhl41, Kmo, Kntc1, Lats1, Lcor, Lepr, Lgals3, Lgals5, Lilrb3, Limch1, Lmod3, Lrba, Lrtm2, Lss, Lyc2, Mbnl2, Mcc, Mcm3, Mcm5, Mcm6, Med1, Med13, Med14, Met, Mfap4, Mib1, Mrtfb, Mlc1, Mlf1, Afdn, Mlxipl, Mob1b, Mob3b, Mogat3, Msr1, Mt1a, Cavin4, Mmut, Mvk, Mx1, Mx2, Mxd3, Mybpc1, Mybpc2, Myh1, Myh2, Myh3, Myl4, Myom1, N4bp2, Ncaph, Ncoa2, Nid1, Nktr, Nme2, Nmrk2, Nnmt, Nop56, Notch2, Nr1d2, Nsdhl, Nusap1, Oas1b, Oas1g, Onecut1, Otud4, Oxr1, Parp4, Pbk, Pc, Pclaf, Pcna, Pcsk9, Pde4dip, Pdlim5, Pdpr, Per1, Pfkl, Pgam2, Pgls, Phf20, Phlpp2, Pigr, Pik3c2g, Pim3, Pkhd1, Pkm, Pla2g12a, Pla2g7, Plac8, Plek, Plxna2, Pnisr, Pold1, Pole, Ppargc1a, Ppfibp1, Ppp1r12b, Ppp2r3a, Prc1 (PMID 32145629)
- Prim1, Prkaa2, Prkab1, Prkar2a, Prox1, Ptbp3, Ptprg, Nectin1, Qpct, Rapgef4, Rasgef1b, Rbp2, Rec114, Reep3, Rest, Rfc2, Rfc4, Rfc5, Rnase1l2, Rnf152, Rnf38, Rock1, Rplp1, Rplp2, Rtn4rl2, Rtp4, S100a10, Samd11, Sash1, Sec23b, Secisbp2l, Serpina3l, Serpinb9b, Sgpp1, Sh3pxd2a, Shisa3, Ska1, Slc16a12, Slc16a2, Slc19a2, Slc25a22, Slc2a1, Slc2a5, Slc30a10, Slc35e2b, Slc37a4, Slc3a2, Slc46a3, Slc4a4, Slc6a6, Slc7a2, Slfn3, Slk, Slmap, Snrpd1, Snx13, Spag5, Spata13, Spc25, Ssr1, Ssr2, Ssr4, Strn, Sts, Sugct, Sypl2, Tbc1d24, Tbc1d4, Tgfbr3, Thrb, Tk1, Tlcd4, Tmem106b, Tmem38a, Tmem38b, Tmod4, Tnnc1, Tnnt1, Tonsl, Top2a, Tppp3, Trim47, Trim72, Trip11, Trmt6, Trmt61a, Troap, Trpm4, Ttk, Tuba4a, Tubb5, Tubb6, Tyrobp, Ube2s, Ubr1, Ubr3, Uhmk1l1, Uhrf1, Bltp3a, Usp18, Usp24, Vezf1, Vps13a, Wasf2, Wbp1l, Wdhd1, Xist, Ythdc2, Zbtb38, Tut7, Zeb2, Zfp106, Zfp281, Zfp292, Zfp354a, Zfp367, Zfp385a, Zfp395, Zfpm1, Zkscan1, Zwilch, Zyg11b (PMID 32145629)
- Abcc2, Abhd2, Abhd3, Acnat2, Acot4, Acox2, Acsl1, Acsm3, Acsm5, Acta1, Actb, Actg1, Coq8a, Adh1c, Adh4, Adh6, Afm, Agt, Agxt, Ahsa1, Ahsg, Akr1b15, Akr1c1, Akr1c12, Akr1c13, Akr1c2, Akr1c3l1, Alb, Aldh1a1, Aldh2, Aldob, Amacr, Ambp, Amdhd1, Amy1, Ang, Angptl4, Angptl8, Aox1, Apcs, Apoa1, Apoa2, Apoa4, Apoa5, Apob, Apoc1, Apoc2, Apoc3, Apoc4, Apof, Apoh, Apon, Aqp8, Aqp9, Arg1, Arrdc3, Asl, Aspg, Atox1, Atp5me, Atp5mf, Atp5mg, Azgp1, B2m, B3galt1, Bag3, Bckdhb, Bcl6, Bhmt, Bnip3, Btg1, C1qa, C4bpa, C8g, C9, Ca3, Calr, Cat, Ccl6, Ccl9, Cd36, Cd36l1, Cd63, Cd74, Cdh17, Ces1d, Ces2a, Ces2e, Cfhr1, Chac1, Chka, Chordc1, Ckm, Cldn14, Cldn2, Clec4f, Clpx, Clu, Cnn3, Comt, Cox7b, Cpa1, Mug6, Cpt1a, Creb3l3, Crip2, Crp, Cth, Ctr9, Ctsl, Cxcl12, Cyb5a, Cyp1a2, Cyp27a1, Cyp2a1, Cyp2a2, Cyp2b1, Cyp2b2, Cyp2c12, Cyp2c13, Cyp2c22, Cyp2c23, Cyp2c6, Cyp2c7, Cyp2d2, Cyp2d3, Cyp2j4, Cyp3a18, Cyp3a2, Cyp3a23-3a1, Cyp4a1, Cyp4a2, Cyp4a3, Cyp4a8, Cyp7a1, Cyp8b1, Dbi, Dcaf11, Ddx5, Dgat2, Dnaja1, Dnajb9, Dusp1, Eci1, Ecm1, Eef1a1, Eef2, Efna1, Egr1, Ehhadh, Ei24 (PMID 30903817)
- Eif1, Eif4ebp3, Elob, Elovl5, Ephx2, Errfi1, F2, Fabp1, Fabp5, Fabp7, Fads2, Fcgr2b, Fdft1, Fdx1, Fetub, Fga, Fgb, Fgg, Fgl1, Fmo3, Fmo5, Fnip2, Fpgs, Ftcd, Fth1, G0s2, G6pc1, Gadd45g, Gc, Gdf15, Gjb1, Gls2, Glyatl2, Glyctk, Gnmt, Got1, Gpt, Gpt2, Gpx1, Gpx4, Gstm7, Gsto1, Gstp3, H1f0, H2bc9, Hacl1, Hal, Hamp, Hao2, Hba-a2, Hba-a1, Hbb-b1, Hbb-bs, Hgd, Hhex, Hmgcr, Hmgcs1, Hmgcs2, Hnf4a, Hnrnpd, Hoga1, Hp, Hpd, Hrg, Hsd17b11, Hsd17b2, Hsd17b6, Hsd3b7, Hsdl2, Hsp90aa1, Hsp90ab1, Hspa1a, Hspa1b, Hspa5, Hspa8, Hsph1, Hyal1, Id3, Ier2, Ifi27, Ifi27l2a, Ifi47, Igfals, Igfbp1, Igtp, Il6r, Inhbc, Inhbe, Inmt, Insig1, Insig2, Itih4, Ivns1abp, Jun, Kng2, Kynu, Lcat, Ldha, Ldlr, Lifr, Manf, Marco, Mat1a, Mb, Mbl2, Mfsd2a, Mgat4b, Mgmt, Mgst1, Mgst2, Mgst3, Mif, Mlycd, Mpc2, Msmo1, Msra, Mt1a, Mt2, Mtss1, Mug1, Mug2, Myl11, Nampt, Nat8, Ndufa1, Ndufa6, Ndufb4, Ndufv3, Net1, Nfil3, Nherf1, Nqo1, Nr1d1, Nr1i2, Nrep, Orm1, Osgin1, P4hb, Pah, Paqr7, Paqr9, Pck1, Pdk4, Pecr, Pgpep1, Phb2, Phyh, Plekhb1, Plin2, Pon1 (PMID 30903817)
- Por, Plpp3, Ppara, Ppia, Ppp1r3b, Ppp1r3c, Cavin3, Prlr, Ptma, Ptp4a1, Pzp2, Rarres1, Rarres2, Rbp4, Rcan1, Rdh16, Rdh7, Retsat, RGD1309362, Rgs16, Rida, Rn28s, Rn45s, Rnase4, Rpl12, Rpl3, Rpl30, Rpl31, Rpl37, Rpl41, Rpp21, Rps17, Rps20, Rps21, Rps24, Rps27a, Rps29, RT1-A2, RT1-Bb, RT1-CE11, RT1-CE16, RT1-Da, Rup2, Sar1b, Sat1, Scd, Scp2, Sds, Selenop, Serpina1, Serpina3c, Serpina3m, Serpina3n, Serpina6, Serpinc1, Serpind1, Serpinf2, Slc10a1, Slc25a47, Slc27a2, Slc27a5, Slc28a2, Slc2a2, Slc38a4, Slc5a1, Slco1b2, Smim14, Socs2, Sod1, Sord, Spg21, Spink1, Srd5a1, Srsf5, Stac3, Stat3, Sult1b1, Sult1c3, Sult1e1, Sult2a1, Sult2a2, Sult2a6, Tat, Tdo2, Tf, Thrsp, Timd2, Timm8b, Tmbim6, Tmem140, Tmem176a, Tmem37, Tmsb4x, Tmt1b, Tnnc2, Tnni2, Tpst1, Trib3, Tsc22d1, Tsku, Ttr, Uba52, Ubb, Ubc, Ugp2, Ugt1a1, Ugt1a5, Ugt2b, Ugt2b1, Ugt2b37, Uox, Upb1, Upp2, Uqcr10, Vtn, Wfdc21, Zbtb16 (PMID 30903817)
- 4933427D14Rikl, Actn4, Adamtsl2, Adnp, Agap3, Akap17b, Als2cl, Amer2, Amer3, Amot, Ankdd1a, Ankrd11, Ankrd26, Ap3b1, Arhgap44, Arhgef10, Arhgef26, Arhgef5, Armcx4, Atad5, Atp8a1, Atxn7l1, Bag6, Bahcc1, Bend3, Brd10, Btbd19, Cacna1c, Cbl, Ccdc66, Ccdc85c, Ccser2, Ccz1, Cdh3, Cdr2l, Cep128, Cep170, Cep350, Cfap69, Chd6, Chd9, Cic, Ckap5, Clk1, Cntrl, Cpeb2, Cpeb3, Creb1, Csgalnact2, Ctdsp2, Ctnnd2, Cyren, Dact1, Dcc, Dedd2, Dennd4b, Dgkh, Dio3, Disp3, Dlg5l16, Dmxl1, Dna2, Dnajc13, Dop1a, Dph7, Dst, Dtna, Egln1, Eif4g1, Elp3, Emsy, Epb41l2, Erbb4, Evl, Exosc10, Fancm, Fbrsl1, Fbxo10, Fbxo38, Flywch2, Fmnl3, Foxo1, Foxo6, Fscn1, Ftl1, Gapvd1, Gli4, Glt1d1, Gorasp2, Gprin2, Gria3, Grid1, Grip1, Haghl, Hap1, HBA1, Hba-a2, Herc1, Hmgn5b, Hypk, Igdcc4, Igfbp7, Igsf9b, Ikbkg, Ildr2, Ipo11, Iqce, Islr2, Itsn2, Jph4, Kansl1, Kansl1l, Kcnq4, Kdm3b, Kdm5c, Kdm6a, Khdc4, Kiaa1755, Kif21a, Kif7, Klf8, Kmt2a, Kpna2, Krabd3, Ktn1, L3mbtl3, Lamb1, Las1l, Llph, Lrch3, Lrp8, Ltn1, Lysmd4, Mbtd1, Mettl22, Mfn1, Slc60a2b, Mga, Mia2, Mief2, Mllt11, Moap1, Mta3, Mtrf1, Myh9, Nadsyn1, Nav1, Nbas, Nucleolin, Ndufs4 (PMID 30816183)
- Neo1, Nherf4, Nhlrc3, Nipbl, Nova2, Nrp2, Nsmaf, Ntn1, Obsl1, Osgin2, Pcdh11x, Pcnt, Pcnx2, Pear1, Peg3, Pex26, Phactr4, Pheta1, Phip, Pitpnm3, Pkp4, Plekhm3, Plxnb1, Pot1b, Pou3f1, Pou3f3, Ppp1r12a, Ppp1r14b, Prickle4, Prr12, Prr14l, Prr36, Prune2, Psd3, Ptprb, Ptprd, Ptprt, R3hcc1, Rab11fip3, Ralgapa2, Ranbp3, Rbbp6, Rbm12b, Rcor3, Reps2, Rev3l, Rif1, Rimklb, Rpl21, Rpl29, Rplp0, Rps12, Rps3a, Rps6kl1, Rrm2, Rsf1, Rsph3, Rsrp1, RT1-CE5, Rtcb, Rtl5, Sacs, Sap130, Scai, Sec22c, Seh1l, Sema6a, Setx, Sh3d19, Sh3pxd2b, Sirt7, Slc25a36l1, Slc26a11, Slc26a8, Slc35f3, Slc38a10, Smchd1, Smg8, Smndc1, Sorbs1, Srbd1, Srcap, Srrm2, Stac, Sun2, Susd6, Syn3, Syt14, Syt7, Szt2, Tango6, Taok1, Tapbp, Tasor, Tcaf1, Tcf25, Tecpr2, Tenm1, Tet3, Tial1, Tln2, Tmem108, Tmem161b, Tmem219, Tmem62, Tmem74, Cnot12, Tnrc6a, Tnrc6c, Togaram1, Tp53bp1, Trim7, Trnt1, Trpm7, Tsen34, Tshz1, Tshz2, Tspoap1, Ttf1, Tuba1c, Tubgcp4, Ube3c, Ubr4, Usf3, Vwa5al1, Wapl, Wasf1, Wdr17, Wsb1, Xpnpep3, Zbtb20, Zc3h12b, Zc3h4, Zcchc14, Zfhx2, Zfp110, Zfp12, Zfp141, Zfp324, Zfp606, Zfp62, Zfp638, Zfp715, Zfp717, Zfp770, Zfp853, Zfr2, Zftraf1, Zkscan8, Zmat1 (PMID 30816183)
- Zmym5, Zng1a, Zxdc (PMID 30816183)
- Abcg3l4, Asap2, Ccnt1, Dicer1, Gapdh, Hax1, Hectd3, Klhl25, Mef2c, Mxra7, Rbbp7, Rps2, Srrm1, Stk24, Tmem127, Ttc21b, Wdr54 (PMID 34947998)
- Gabra2, Gabra3, Gabrd, Gabre, Gabrg2, Gabrg3, Gabrq, Gad2, Slc6a13 (PMID 26950200)
- Eif4e, Irs2, Lpl, Pparg, Rheb (PMID 39307384)
- A1bg, Pomc (PMID 24323913)
- Abcc8, Kcnj11 (PMID 23328667)
- Atg3, Atg7 (PMID 27539358)
- Dnmt1, Dnmt3b (PMID 36864339)
- Dusp15, Tssc4 (PMID 35192832)
- Esr1, Ncor1 (PMID 19696011)
- Nr3c1, Nr3c2 (PMID 24857958)
- Oxt, Slc1a2 (PMID 27571134)
- Avpr1a (PMID 29097150)
- Bdnf (PMID 32450286)
- Cyp11a1 (PMID 18191889)
- Cyp19a1 (PMID 22285353)
- Drd3 (PMID 26141625)
- Esr2 (PMID 23457122)
- Fabp3 (PMID 18180321)
- Gata2 (PMID 28657538)
- Gnrh1 (PMID 20951796)
- Grin2a (PMID 34434659)
- Grin2b (PMID 32629208)
- Herpud1 (PMID 26982218)
- Ngb (PMID 28721559)
- Rps6kb1 (PMID 27296223)
- Sel1l3 (PMID 27178563)
- Tph2 (PMID 33666843)

Compound: bisphenol A (MeSH C006780)
